References for The Transcutaneous auricular Vagus Nerve Stimulation (TaVNS) Family (TC 8.A.256)

Zhao, J., Y. Lei, C. Mu, Y. Wu, R. Fang, D. Wu, S. Xu, and H. Qiao. (2025). taVNS alleviates preeclampsia-induced vascular endothelial dysfunction via α7nAChR- IP3R1/GRP75/VDAC1 signal pathway. Inflamm Res 74: 133.